Automatic matches of the figure's words to Homo sapiens gene names (unchecked): ETS2, RAF1, MAPK3, MAPK1, YWHAQ

Caption: Schematic model of 14-3-3ζ mediated lung vascular integrity regulation and respiratory distress mediated neonatal lethality. On C57Bl/6J background, 14-3-3ζ is critical for the activation of multiple signaling pathways including the Raf/Mek/Erk pathway, facilitating the Ets2 mediated transcription of the pro-angiogenic miR-126, which promotes lung vascular integrity (left). In the absence of 14-3-3ζ, the Raf/Mek/Erk/Ets2 pathway, along with other signaling pathways, is inhibited and miR-126 expression is attenuated, resulting in defects in lung vascular integrity that leads to neonatal lethality (right)
Paper: 14-3-3ζ loss leads to neonatal lethality by microRNA-126 downregulation-mediated developmental defects in lung vasculature. Jun Yang, et al. Cell Biosci. 2017;7:58. PMC5667492, Fig. 6
Pathway figure: Schematic model of 14-3-3ζ mediated lung vascular integrity regulation and respiratory distress mediated neonatal lethality
